Methionine
Homo sapiens, Comparative Toxicogenomics Database, MeSH D008715

Methionine deficiency results in increased activity of protein:
- MAPK8 (PMID 11880182)

Methionine results in increased degradation of protein:
- VWF (PMID 15870546)

Interactions in context:
- [Methionine co-treated with Sorafenib] results in decreased phosphorylation of AKT1 protein (PMID 38367245)
- Methionine inhibits the reaction [Gefitinib results in increased phosphorylation of AKT1 protein] (PMID 38521369)
- Methionine inhibits the reaction [Benzo(a)pyrene results in increased expression of ARG1 protein] (PMID 22138271)
- Methionine inhibits the reaction [Benzo(a)pyrene results in increased expression of ARHGDIA protein] (PMID 22138271)
- [Cysteine deficiency co-treated with Methionine deficiency] results in increased expression of ATF4 protein (PMID 23741617)
- Methionine inhibits the reaction [BHMT protein results in increased metabolism of Vitamin U] (PMID 18230605)
- Methionine inhibits the reaction [BHMT2 protein results in increased metabolism of Vitamin U] (PMID 18230605)
- 2-(4-morpholinyl)-8-phenyl-4H-1-benzopyran-4-one inhibits the reaction [[Methionine deficiency co-treated with Choline deficiency] results in increased expression of CD36 mRNA] (PMID 25712622)
- [Methionine deficiency co-treated with Choline deficiency] results in increased expression of CD36 mRNA (PMID 25712622)
- Quercetin inhibits the reaction [[Methionine deficiency co-treated with Choline deficiency] results in increased expression of CD36 mRNA] (PMID 25712622)
- 2-(4-morpholinyl)-8-phenyl-4H-1-benzopyran-4-one inhibits the reaction [[Methionine deficiency co-treated with Choline deficiency] results in decreased expression of CEBPA mRNA] (PMID 25712622)
- [Methionine deficiency co-treated with Choline deficiency] results in decreased expression of CEBPA mRNA (PMID 25712622)
- 2-(4-morpholinyl)-8-phenyl-4H-1-benzopyran-4-one inhibits the reaction [[Methionine deficiency co-treated with Choline deficiency] results in increased expression of CEBPB mRNA] (PMID 25712622)
- [Methionine deficiency co-treated with Choline deficiency] results in increased expression of CEBPB mRNA (PMID 25712622)
- Quercetin inhibits the reaction [[Methionine deficiency co-treated with Choline deficiency] results in increased expression of CEBPB mRNA] (PMID 25712622)
- [Methionine deficiency co-treated with Homocysteine] affects the expression of COX5B protein (PMID 17116298)
- [Methionine deficiency co-treated with Homocysteine] affects the expression of CRK protein (PMID 17116298)
- Methionine inhibits the reaction [Benzo(a)pyrene results in increased expression of CTSB protein] (PMID 22138271)
- [Methionine co-treated with 6-formylindolo(3,2-b)carbazole] results in increased methylation of CYP1A1 promoter (PMID 31626383)
- [[Methionine co-treated with 6-formylindolo(3,2-b)carbazole] results in increased methylation of CYP1A1 promoter] which results in decreased expression of CYP1A1 mRNA (PMID 31626383, 31626383)
- [Methionine co-treated with 6-formylindolo(3,2-b)carbazole] results in increased expression of DNMT3A mRNA (PMID 31626383)
- [Methionine co-treated with Sorafenib] results in increased expression of DUSP3 mRNA (PMID 38367245)
- [Methionine co-treated with Gefitinib] results in decreased phosphorylation of EGFR protein (PMID 38521369)
- [Methionine deficiency co-treated with Homocysteine] affects the expression of EXOSC4 protein (PMID 17116298)
- 2-(4-morpholinyl)-8-phenyl-4H-1-benzopyran-4-one promotes the reaction [[Methionine deficiency co-treated with Choline deficiency] results in decreased expression of FABP1 mRNA] (PMID 25712622)
- [Methionine deficiency co-treated with Choline deficiency] results in decreased expression of FABP1 mRNA (PMID 25712622)
- Quercetin inhibits the reaction [[Methionine deficiency co-treated with Choline deficiency] results in decreased expression of FABP1 mRNA] (PMID 25712622)
- 2-(4-morpholinyl)-8-phenyl-4H-1-benzopyran-4-one promotes the reaction [[Methionine deficiency co-treated with Choline deficiency] results in decreased expression of FOXA1 mRNA] (PMID 25712622)
- [Methionine deficiency co-treated with Choline deficiency] results in decreased expression of FOXA1 mRNA (PMID 25712622)
- Quercetin inhibits the reaction [[Methionine deficiency co-treated with Choline deficiency] results in decreased expression of FOXA1 mRNA] (PMID 25712622)
- Methionine inhibits the reaction [Benzo(a)pyrene results in decreased expression of GLO1 protein] (PMID 22138271)
- [Methionine deficiency co-treated with Homocysteine] affects the expression of GSTM3 protein (PMID 17116298)
- Methionine inhibits the reaction [Benzo(a)pyrene results in decreased expression of GSTM3 protein] (PMID 22138271)
- Methionine inhibits the reaction [Benzo(a)pyrene results in decreased expression of GSTO1 protein] (PMID 22138271)
- Methionine inhibits the reaction [Benzo(a)pyrene results in increased expression of HNMT protein] (PMID 22138271)
- [KISS1 protein modified form co-treated with Methionine] results in decreased expression of LHB protein (PMID 27900820)
- KYAT1 protein results in increased amination of Methionine (PMID 22093698)
- [Methionine co-treated with Sorafenib] results in decreased phosphorylation of MAPK1 protein (PMID 38367245)
- Methionine promotes the reaction [Gefitinib results in decreased phosphorylation of MAPK1 protein] (PMID 38521369)
- [Methionine co-treated with Sorafenib] results in decreased phosphorylation of MAPK3 protein (PMID 38367245)
- Methionine promotes the reaction [Gefitinib results in decreased phosphorylation of MAPK3 protein] (PMID 38521369)
- 2-(4-morpholinyl)-8-phenyl-4H-1-benzopyran-4-one promotes the reaction [[Methionine deficiency co-treated with Choline deficiency] results in increased expression of NOS2 mRNA] (PMID 25712622)
- [Methionine deficiency co-treated with Choline deficiency] results in increased expression of NOS2 mRNA (PMID 25712622)
- Quercetin inhibits the reaction [[Methionine deficiency co-treated with Choline deficiency] results in increased expression of NOS2 mRNA] (PMID 25712622)
- 2-(4-morpholinyl)-8-phenyl-4H-1-benzopyran-4-one inhibits the reaction [[Methionine deficiency co-treated with Choline deficiency] results in increased expression of NR0B2 mRNA] (PMID 25712622)
- [Methionine deficiency co-treated with Choline deficiency] results in increased expression of NR0B2 mRNA (PMID 25712622)
- Quercetin inhibits the reaction [[Methionine deficiency co-treated with Choline deficiency] results in increased expression of NR0B2 mRNA] (PMID 25712622)
- 2-(4-morpholinyl)-8-phenyl-4H-1-benzopyran-4-one inhibits the reaction [[Methionine deficiency co-treated with Choline deficiency] results in decreased expression of PPARA mRNA] (PMID 25712622)
- [Methionine deficiency co-treated with Choline deficiency] results in decreased expression of PPARA mRNA (PMID 25712622)
- Quercetin inhibits the reaction [[Methionine deficiency co-treated with Choline deficiency] results in decreased expression of PPARA mRNA] (PMID 25712622)
- [Methionine deficiency co-treated with Homocysteine] affects the expression of PRDX6 protein (PMID 17116298)
- [Methionine deficiency co-treated with Homocysteine] affects the expression of RAB1B protein (PMID 17116298)
- [Methionine deficiency co-treated with Homocysteine] affects the expression of RAB9A protein (PMID 17116298)
- 2-(4-morpholinyl)-8-phenyl-4H-1-benzopyran-4-one inhibits the reaction [[Methionine deficiency co-treated with Choline deficiency] results in decreased expression of SLC27A5 mRNA] (PMID 25712622)
- [Methionine deficiency co-treated with Choline deficiency] results in decreased expression of SLC27A5 mRNA (PMID 25712622)
- Quercetin inhibits the reaction [[Methionine deficiency co-treated with Choline deficiency] results in decreased expression of SLC27A5 mRNA] (PMID 25712622)
- SLC3A1 protein results in increased uptake of Methionine (PMID 18845132)
- SLC7A8 protein affects the import of Methionine (PMID 28786956)
- 2-(4-morpholinyl)-8-phenyl-4H-1-benzopyran-4-one inhibits the reaction [[Methionine deficiency co-treated with Choline deficiency] results in increased expression of SOCS3 mRNA] (PMID 25712622)
- [Methionine deficiency co-treated with Choline deficiency] results in increased expression of SOCS3 mRNA (PMID 25712622)
- Quercetin inhibits the reaction [[Methionine deficiency co-treated with Choline deficiency] results in increased expression of SOCS3 mRNA] (PMID 25712622)
- Methionine inhibits the reaction [Benzo(a)pyrene results in decreased expression of SOD2 protein] (PMID 22138271)
- Methionine inhibits the reaction [Benzo(a)pyrene results in increased expression of SRM protein] (PMID 22138271)
- [Methionine deficiency co-treated with Homocysteine] affects the expression of SSR4 protein (PMID 17116298)
- 2-(4-morpholinyl)-8-phenyl-4H-1-benzopyran-4-one inhibits the reaction [[Methionine deficiency co-treated with Choline deficiency] results in increased expression of TNF mRNA] (PMID 25712622)
- [Methionine deficiency co-treated with Choline deficiency] results in increased expression of TNF mRNA (PMID 25712622)
- Quercetin inhibits the reaction [[Methionine deficiency co-treated with Choline deficiency] results in increased expression of TNF mRNA] (PMID 25712622)
- [Methionine deficiency co-treated with Homocysteine] affects the expression of VBP1 protein (PMID 17116298)
- [Methionine deficiency co-treated with Homocysteine] affects the expression of VPS29 protein (PMID 17116298)

Effects on cell and tissue processes:
- 2-(4-morpholinyl)-8-phenyl-4H-1-benzopyran-4-one inhibits the reaction [[Methionine deficiency co-treated with Choline deficiency] results in increased activation of protein kinase B activity], in Liver, Cell Line, Tumor (PMID 25712622)
- [Methionine deficiency co-treated with Choline deficiency] results in increased activation of protein kinase B activity, in Liver, Cell Line, Tumor (PMID 25712622)
- Quercetin inhibits the reaction [[Methionine deficiency co-treated with Choline deficiency] results in increased activation of protein kinase B activity], in Liver, Cell Line, Tumor (PMID 25712622)
- [Hydrogen Peroxide affects amino acid biosynthetic process] which results in increased abundance of Methionine, in Myocytes, Cardiac, Cell Line, Transformed (PMID 35227738)
- [bisphenol AF affects amino acid metabolic process] which results in decreased abundance of Methionine, in Hep G2 Cells (PMID 37094511)
- [[Cadmium Chloride results in increased abundance of Cadmium] which affects amino acid metabolic process] which results in decreased abundance of Methionine analog, in Adipocytes, Cells, Cultured (PMID 35301059)
- [shuanghuang shengbai affects amino acid metabolic process] which affects the abundance of Methionine, in Lung, Cell Line, Tumor (PMID 36933457)
- KISS1 protein modified form inhibits the reaction [Methionine results in increased apoptotic process], in Testis (PMID 27900820)
- Methionine deficiency results in decreased apoptotic process, in Leukocytes, Cell Line, Tumor (PMID 9252655)
- Methionine deficiency results in increased apoptotic process, in Prostate, Cell Line, Tumor (PMID 11880182)
- [Methionine inhibits the reaction [Docosahexaenoic Acids results in increased transport of Glutathione]] which results in decreased apoptotic process, in Pancreas, Cell Line, Tumor (PMID 16201853)
- Methionine results in decreased apoptotic process, in Lymphoid Tissue, Cell Line, Tumor (PMID 16870155)
- Methionine deficiency affects cell cycle, in Leukocytes, Cell Line, Tumor (PMID 9252655)
- Methionine deficiency affects cell cycle, in Neuroglia, Cell Line, Tumor (PMID 9061049)
- Methionine deficiency results in decreased cell population proliferation, in Leukocytes, Cell Line, Tumor (PMID 9252655)
- Methionine deficiency results in decreased cell population proliferation, in Neuroglia, Cell Line, Tumor (PMID 9061049)
- Methionine inhibits the reaction [Ethionine results in decreased cell population proliferation], in Neuroglia, Cell Line, Tumor (PMID 9061049)
- Methionine inhibits the reaction [trifluoromethionine results in decreased cell population proliferation], in Neuroglia, Cell Line, Tumor (PMID 9061049)
- [aristolochic acid I affects cellular metabolic process] which results in increased abundance of Methionine, in Kidney, Cell Line (PMID 33212167)
- Methionine promotes the reaction [Gefitinib results in decreased cellular metabolic process], in Lung, Cell Line, Tumor (PMID 38521369)
- Methionine promotes the reaction [Sorafenib results in decreased cellular metabolic process], in Hep G2 Cells (PMID 38367245)
- [Methionine results in increased susceptibility to Gefitinib] which results in decreased cellular metabolic process, in Lung, Cell Line, Tumor (PMID 38521369)
- [[Vehicle Emissions results in increased abundance of Air Pollutants] which affects cellular metabolic process] which affects the abundance of Methionine, in Lung (PMID 37141245)
- Methionine promotes the reaction [[Sorafenib results in increased detection of oxidative stress] which results in increased abundance of Reactive Oxygen Species], in Hep G2 Cells (PMID 38367245)
- [[[6-formylindolo(3,2-b)carbazole co-treated with Methionine] results in increased DNA methylation on cytosine within a CG sequence] which results in increased methylation of CYP1A1 promoter] which results in decreased expression of CYP1A1 mRNA, in Liver, Cell Line, Tumor (PMID 31626383)
- [Methionine co-treated with 6-formylindolo(3,2-b)carbazole] results in increased DNA methylation on cytosine within a CG sequence, in Liver, Cell Line, Tumor (PMID 31626383)
- [[Methionine co-treated with 6-formylindolo(3,2-b)carbazole] results in increased DNA methylation on cytosine within a CG sequence] which results in increased methylation of CYP1A1 promoter, in Liver, Cell Line, Tumor (PMID 31626383)
- Methionine results in increased DNA methylation on cytosine within a CG sequence, in Liver, Cell Line, Tumor (PMID 31626383)
- [Methionine results in increased DNA methylation on cytosine within a CG sequence] which results in increased methylation of CYP1A1 promoter, in Liver, Cell Line, Tumor (PMID 31626383)
- [Sorafenib co-treated with Methionine] results in decreased histone H3-K27 trimethylation, in Hep G2 Cells (PMID 38367245)
- Methionine inhibits the reaction [Gefitinib results in decreased histone H3-K36 dimethylation], in Lung, Cell Line, Tumor (PMID 38521369)
- [Sorafenib co-treated with Methionine] results in increased histone H3-K36 dimethylation, in Hep G2 Cells (PMID 38367245)
- [Sorafenib co-treated with Methionine] results in increased histone H3-K36 trimethylation, in Hep G2 Cells (PMID 38367245)
- [Methionine deficiency co-treated with Choline deficiency] results in increased lipid oxidation, in Liver, Cell Line, Tumor (PMID 25712622)
- Quercetin inhibits the reaction [[Methionine deficiency co-treated with Choline deficiency] results in increased lipid oxidation], in Liver, Cell Line, Tumor (PMID 25712622)
- [Methionine inhibits the reaction [Docosahexaenoic Acids results in increased transport of Glutathione]] which results in decreased membrane lipid catabolic process, in Pancreas, Cell Line, Tumor (PMID 16201853)
- [Methionine deficiency co-treated with Choline deficiency] results in increased positive regulation of fatty acid transport, in Liver, Cell Line, Tumor (PMID 25712622)
- [[Methionine deficiency co-treated with Choline deficiency] results in increased positive regulation of fatty acid transport] which results in increased uptake of Fatty Acids, in Liver, Cell Line, Tumor (PMID 25712622)
- Quercetin inhibits the reaction [[Methionine deficiency co-treated with Choline deficiency] results in increased positive regulation of fatty acid transport], in Liver, Cell Line, Tumor (PMID 25712622)
- Quercetin inhibits the reaction [[[Methionine deficiency co-treated with Choline deficiency] results in increased positive regulation of fatty acid transport] which results in increased uptake of Fatty Acids], in Liver, Cell Line, Tumor (PMID 25712622)
- 2-(4-morpholinyl)-8-phenyl-4H-1-benzopyran-4-one inhibits the reaction [[Methionine deficiency co-treated with Choline deficiency] results in increased positive regulation of lipid storage], in Liver, Cell Line, Tumor (PMID 25712622)
- [Methionine deficiency co-treated with Choline deficiency] results in increased positive regulation of lipid storage, in Liver, Cell Line, Tumor (PMID 25712622)
- Quercetin inhibits the reaction [[Methionine deficiency co-treated with Choline deficiency] results in increased positive regulation of lipid storage], in Liver, Cell Line, Tumor (PMID 25712622)
- 2-(4-morpholinyl)-8-phenyl-4H-1-benzopyran-4-one promotes the reaction [[Methionine deficiency co-treated with Choline deficiency] results in increased positive regulation of reactive oxygen species biosynthetic process], in Liver, Cell Line, Tumor (PMID 25712622)
- [Methionine deficiency co-treated with Choline deficiency] results in increased positive regulation of reactive oxygen species biosynthetic process, in Liver, Cell Line, Tumor (PMID 25712622)
- Quercetin inhibits the reaction [[Methionine deficiency co-treated with Choline deficiency] results in increased positive regulation of reactive oxygen species biosynthetic process], in Liver, Cell Line, Tumor (PMID 25712622)
- chrysin inhibits the reaction [[Methionine deficiency co-treated with Choline deficiency] results in increased protein kinase C activity], in Hep G2 Cells (PMID 32220030)
- [Methionine deficiency co-treated with Choline deficiency] results in increased protein kinase C activity, in Hep G2 Cells (PMID 32220030)
- [Methionine results in increased susceptibility to Gefitinib] which affects reactive oxygen species metabolic process, in Lung, Cell Line, Tumor (PMID 38521369)
- [[Methionine results in increased susceptibility to Gefitinib] which affects reactive oxygen species metabolic process] which results in increased abundance of Reactive Oxygen Species, in Lung, Cell Line, Tumor (PMID 38521369)
- Methionine affects regulation of blood pressure, in Cardiovascular System (PMID 16957558)
- Methionine affects the reaction [Particulate Matter affects regulation of heart rate], in Heart (PMID 18378616)
- Methionine inhibits the reaction [Folic Acid deficiency results in decreased S-adenosylmethionine biosynthetic process], in Hep G2 Cells (PMID 22193356)
- Methionine results in decreased xenobiotic transmembrane transport, in Chorion, Cell Line, Tumor (PMID 27818298)
- [Methionine results in decreased xenobiotic transmembrane transport] which results in decreased import of Gabapentin, in Chorion, Cell Line, Tumor (PMID 27818298)
